Organism: Homo sapiens

Regulation collected from pathway and interaction resources:
Signalling regulators without a cited paper, each activates [this gene product]: TNF [Wang]; TRAF2, ZPR1 [Cui2007, Wang]
hsa-miR-145 targets the mRNA of [this gene product] [miRTarBase; PMID 25645686]
Binding partners, no direction known: GAB2 [Cui2007, Wang]; GRB10 [Cui2007, Wang]; GRB14 [Cui2007, Wang]; GRB7 [Cui2007, Wang]; RANGAP1 [BioGRID, HINT, Lit-BM-17; PMID 21930380, 25027693, 27344494, 27449295, 16553580, 17099698, 25412743]; SUMO1 [DIP, HINT, HuRI, IntAct, Lit-BM-17, SPIKE; PMID 17099698, 15896780, 16553580, 16608850, 16712526, 17000875, 22878415, 30082317, 32296183]; SUMO2 [DIP, HINT, HuRI, IntAct, Lit-BM-17; PMID 17099698, 16553580, 17000875, 22878415, 32296183]

Intercellular roles and location: intracellular, receptor, transmembrane
NetPath pathways: Androgen receptor (AR); Tumor necrosis factor (TNF) alpha

Target: SENP1
Identifier: Q9P0U3
Protein name: Sentrin-specific protease 1